Relations of Homo sapiens Hexadecenal in Recon X, through Pathway Commons
The pairs below are inferred automatically from reactions and complexes. Any citations are for those, not for the pair itself.

Hexadecenal is produced from sphingosine 1-phosphate(1-) [PMID 2061324, 5432798, 11018465].
Hexadecenal is used to produce hexadecanal.